TIP20 (SGD:S000003113)
Organism: Saccharomyces cerevisiae S288C
Type: Gene Ontology causal activity model

Annotated activities:
- TIP20 has no recorded molecular function [GO_REF:0000015]
- TIP20 acts in autophagy [PMID 30837368]
- TIP20 acts in retrograde vesicle-mediated transport, Golgi to endoplasmic reticulum [PMID 9639310]
Other statements:
- TIP20 (located in cytosol) [PMID 26928762]
- TIP20 (located in endoplasmic reticulum) [PMID 11739780]
- TIP20 (part of Dsl1/NZR complex) [PMID 15958492]